Pathway: N-acetylneuraminate degradation
Organism: Salmonella typhi

Class: Amino-sugar metabolism

Sub-pathway: D-fructose 6-phosphate from N-acetylneuraminate
Step 1 of 5: N-acetylneuraminate lyase, gene nanA (STY3520), UniProt Q8Z3F0, EC 4.1.3.3
  aceneuramate = aldehydo-N-acetyl-D-mannosamine + pyruvate [RHEA:23296]
  Location: Cytoplasm
  Evidence for the pathway: by sequence model
Step 2 of 5: N-acetylmannosamine kinase, gene nanK (STY3516), UniProt Q8Z3F1, EC 2.7.1.60
  an N-acyl-D-mannosamine + ATP = an N-acyl-D-mannosamine 6-phosphate + ADP + H(+) [RHEA:23832]
  Function: Catalyzes the phosphorylation of N-acetylmannosamine (ManNAc) to ManNAc-6-P.
  Evidence for the pathway: by sequence model
Step 3 of 5: N-acetylmannosamine-6-phosphate 2-epimerase, gene nanE (STY1166), UniProt P60668, EC 5.1.3.9
  an N-acyl-D-mannosamine 6-phosphate => an N-acyl-D-glucosamine 6-phosphate [RHEA:23932]
  aldehydo-N-acetyl-D-mannosamine 6-phosphate => N-acetyl-D-glucosamine 6-phosphate [RHEA:25257]
  Evidence for the pathway: by sequence model
Step 5 of 5: Glucosamine-6-phosphate deaminase, gene nagB (STY0722), UniProt Q8Z8G0, EC 3.5.99.6
  alpha-D-glucosamine 6-phosphate + H2O = beta-D-fructose 6-phosphate + NH4(+) [RHEA:12172]
  Regulation: Allosterically activated by N-acetylglucosamine 6-phosphate (GlcNAc6P).
  Evidence for the pathway: by sequence model
